VAC8 Scer at PAS in autophagy
Organism: Saccharomyces cerevisiae S288C
Type: Gene Ontology causal activity model
Gene products: ATG11, CPX-1881, VAC8

Activities:
1. protein-membrane adaptor activity, enabled by VAC8 [mutant phenotype: PMID 12594460]
   part of: protein localization to phagophore assembly site (part of autophagy; input ATG11) [PMID 34893607]
2. activity of VAC8 [mutant phenotype: PMID 34893607]
   is causally upstream of or within step 3 (protein-containing complex localization) [mutant phenotype: PMID 34893607]
3. protein-containing complex localization
   has end location: vacuole [PMID 34893607]
   input: CPX-1881 [PMID 34893607]